Organism: Escherichia coli K-12 MG1655
Source: RegulonDB 14.5
Location: 3448314-3453270, reverse strand
Promoter sequences: the transcription start is the capital letter

Genes in order:
1. rpsJ (b3321): 30S ribosomal subunit protein S10
2. rplC (b3320): 50S ribosomal subunit protein L3
3. rplD (b3319): 50S ribosomal subunit protein L4
4. rplW (b3318): 50S ribosomal subunit protein L23
5. rplB (b3317): 50S ribosomal subunit protein L2
6. rpsS (b3316): 30S ribosomal subunit protein S19
7. rplV (b3315): 50S ribosomal subunit protein L22
8. rpsC (b3314): 30S ribosomal subunit protein S3
9. rplP (b3313): 50S ribosomal subunit protein L16
10. rpmC (b3312): 50S ribosomal subunit protein L29
11. rpsQ (b3311): 30S ribosomal subunit protein S17

Transcription units:
- rpsJ, rplC, rplD, rplW, rplB, rpsS, rplV, rpsC, rplP, rpmC, rpsQ, from promoter rpsJp (sigma70), start -172 from rpsJ, sequence aggctgtttactttactagcaatacgcttgcgttcggtggttaagtatgtataatgcgcgGgcttgtcgtagttgacagca; activated by FNR, MotR; repressed by DksA-ppGpp, ArcA-phosphorylated, FliX; ends at a mapped terminator. Weak evidence, PMID 7037196, 3892488.

Operon: rpsJ-rplCDWB-rpsS-rplV-rpsC-rplP-rpmC-rpsQ
